MNXR185934: reaction in the MetaNetX namespace

Reaction: beta-D-galacturonate + beta-xylosyl-(1->3)-D-galacturonate = Xylogalacturonan + 2 H2O
Not balanced or not checked.
Compounds:
- beta-D-galacturonate (MNXM1106181; chebi:85312), C6H9O7, charge -1, SMILES O=C([O-])[C@H]1O[C@@H](O)[C@H](O)[C@@H](O)[C@H]1O
- beta-xylosyl-(1->3)-D-galacturonate (MNXM819089; metacycM:CPD-21405), C11H17O11, charge -1, SMILES O=C([O-])[C@H]1OC(O)[C@H](O)[C@@H](O[C@@H]2OC[C@@H](O)[C@H](O)[C@H]2O)[C@H]1O
- Xylogalacturonan (MNXM732721; seedM:cpd28354), C28H37O25*2, charge -3, SMILES [*][C@@H]1[C@H](O[C@@H]2OC[C@@H](O)[C@H](O)[C@H]2O)[C@@H](O)[C@@H](O[C@@H]2[C@H](O)[C@@H](O)[C@@H](O[C@@H]3[C@H](O[C@@H]4OC[C@@H](O)[C@H](O)[C@H]4O)[C@@H](O)[C@@H]([*])O[C@@H]3C(=O)[O-])O[C@@H]2C(=O)[O-])O[C@@H]1C(=O)[O-]
- H2O (WATER; mnx:WATER), H2O, charge 0, SMILES [H]O[H]

The same reaction in each source database:
- ModelSEED rxn44777: 2 H2O + Xylogalacturonan = D-Galacturonate + beta-Xyl-(1->3)-D-GalA
